Reaction: O-[S-3-oxo-(11Z-triacontenoylpantetheine)-4'-phosphoryl]-L-serine residue (MNXM11073) + CO2 (MNXM13) + a soluble [acyl-carrier protein] (MNXM740695) = O-[S-(9Z-octacosenoylpantetheine)-4'-phosphoryl]-L-serine residue (MNXM11100) + H(+) (MNXM1) + a malonyl-[acp] (MNXM731939)
Mass and charge balanced.
Compounds:
- O-[S-3-oxo-(11Z-triacontenoylpantetheine)-4'-phosphoryl]-L-serine residue (MNXM11073; chebi:87865), C44H79N3O10PS*2, charge -1, SMILES [*]N[C@@H](COP(=O)([O-])OCC(C)(C)[C@@H](O)C(=O)NCCC(=O)NCCSC(=O)CC(=O)CCCCCCC/C=C\CCCCCCCCCCCCCCCCCC)C([*])=O
- CO2 (MNXM13; chebi:16526), CO2, charge 0, SMILES O=C=O
- a soluble [acyl-carrier protein] (MNXM740695; metacycM:ACP), C14H25N3O8PS*2, charge -1, SMILES [*]N[C@@H](COP(=O)([O-])OCC(C)(C)[C@@H](O)C(=O)NCCC(=O)NCCS)C([*])=O
- O-[S-(9Z-octacosenoylpantetheine)-4'-phosphoryl]-L-serine residue (MNXM11100; chebi:87864), C42H77N3O9PS*2, charge -1, SMILES [*]N[C@@H](COP(=O)([O-])OCC(C)(C)[C@@H](O)C(=O)NCCC(=O)NCCSC(=O)CCCCCCC/C=C\CCCCCCCCCCCCCCCCCC)C([*])=O
- H(+) (MNXM1; mnx:PROTON), H, charge 1, SMILES [H+]
- a malonyl-[acp] (MNXM731939; metacycM:MALONYL-ACP), C17H26N3O11PS*2, charge -2, SMILES [*]N[C@@H](COP(=O)([O-])OCC(C)(C)[C@@H](O)C(=O)NCCC(=O)NCCSC(=O)CC(=O)[O-])C([*])=O

The same reaction in each source database:
- MetaCyc: a cis-delta9-C28:1-[acp] + a malonyl-[acp] + H+ => a cis-delta11-3-oxo-C30:1-[acp] + a soluble [acyl-carrier protein] + CO2

Names: cis-delta11-3-oxo-C30:1-[acyl-carrier protein] synthase; meromycolic acid 3-oxoacyl-(acyl carrier protein) synthase I
EC numbers: 2.3.1.293 (meromycolic acid 3-oxoacyl-(acyl carrier protein) synthase I)
Source identifiers: MetaCyc RXN1G-138
MetaNetX MNXR123476
